Loss of Function of KMT2D in MLL4 Complex Formation in Kabuki Syndrome (part 2 of 2)

Organism: Homo sapiens
Source: Reactome R-HSA-9944997

Part of: Loss of Function of KMT2D in Kabuki Syndrome

Steps, 1 in all:

Step 1, continued
  KMT2D L4539Rfs*14: with Replacement of residues 4539 to 4551 by RGRRTGSGPARPC
  KMT2D L4551Cfs*2: with Replacement of residues 4551 to 4551 by C
  KMT2D L4674Rfs*120: with Replacement of residues 4674 to 4792 by RLPCLHPLTIRLRMSGWRVMRIAILLTALCQLHPLRASWGRRPLVSLIWAQAGGSKRTGPSPLSSPSFLGPASQSSQIPNLMGPLAWRSLESCLSQLGKRAKEVRCQSCSQSLLLQPRT
  KMT2D L4901Wfs*94: with Replacement of residues 4901 to 4993 by WMCDSSRPHLLKNPPRPLPPWHLLLPVPLLSPWLNFPPNPWLSHPSPHLCHWPHPLNQPDPSPVPGPLKKVKIPVLLASRNGKECAGSGFGCC
  KMT2D L4941Ffs*3: with Replacement of residues 4941 to 4942 by FV
  KMT2D L4992Rfs*3: with Replacement of residues 4992 to 4993 by RC
  KMT2D L4993Cfs*2: with Replacement of residues 4993 to 4993 by C
  KMT2D L5020Tfs*2: with Replacement of residues 5020 to 5020 by T
  KMT2D L545Rfs*385: with Replacement of residues 545 to 928 by RPHHLKNLLCPRHLRNCPLPRHLKHLACLHHLRSHPCPLHLKSHPCLHHRRHLVCSHHLKSLLCPLHLRSLPFPHHLRHHACPHHLRTRLCPHHLKNHLCPPHLRYRAYPPCLWCHACLHRLRNLPCPHRLRSLPRPLHLRLHASPHHLRTPPHPHHLRTHLLPHHRRTRSCPCRWRSHPCCHYLRSRNSAPGPRGRTCHPGLRSRTCPPGLRSHTYLRRLRSHTCPPSLRSHAYALCLRSHTCPPRLRDHICPLSLRNCTCPPRLRSRTCLLCLRSHACPPNLRNHTCPPSLRSHACPPGLRNRICPLSLRSHPCPLGLKSPLRSQANALHLRSCPCSLPLGNHPYLPCLESQPCLSLGNHLCPLCPRSCRCPHLGSHPCRLS
  KMT2D L656Rfs*274: with Replacement of residues 656 to 928 by RLWCHACLHRLRNLPCPHRLRSLPRPLHLRLHASPHHLRTPPHPHHLRTHLLPHHRRTRSCPCRWRSHPCCHYLRSRNSAPGPRGRTCHPGLRSRTCPPGLRSHTYLRRLRSHTCPPSLRSHAYALCLRSHTCPPRLRDHICPLSLRNCTCPPRLRSRTCLLCLRSHACPPNLRNHTCPPSLRSHACPPGLRNRICPLSLRSHPCPLGLKSPLRSQANALHLRSCPCSLPLGNHPYLPCLESQPCLSLGNHLCPLCPRSCRCPHLGSHPCRLS
  KMT2D L725Vfs*5: with Replacement of residues 725 to 728 by VATT
  KMT2D L860Rfs*70: with Replacement of residues 860 to 928 by RPLGLKSPLRSQANALHLRSCPCSLPLGNHPYLPCLESQPCLSLGNHLCPLCPRSCRCPHLGSHPCRLS
  KMT2D L860Vfs*5: with Replacement of residues 860 to 863 by VPSA
  KMT2D M1098Wfs*21: with Replacement of residues 1098 to 1117 by WGTFPAPPPALPQPWMTSLA
  KMT2D M1379Vfs*52: with Replacement of residues 1379 to 1429 by VCGMWQLWPGGRGPPPCLFAVLSVLSPLLCQQQDHQGDAAQGLALCGVYCV
  KMT2D M1605Hfs*26: with Replacement of residues 1605 to 1629 by HVTTAQAAPTARTAWPPRRGRIGGF
  KMT2D M2211Nfs*32: with Replacement of residues 2211 to 2241 by NAGRLISSWGWPARGIPHYPTWHPQTPALHT
  KMT2D M2669Pfs*7: with Replacement of residues 2669 to 2674 by PRHVRP
  KMT2D M2784Gfs*60: with Replacement of residues 2784 to 2842 by GCEQPATGRRLPSFLSASTLSWVPALTAATATTVAATTGNSSNLHAICHVSSLSINSWT
  KMT2D M3295Lfs*39: with Replacement of residues 3295 to 3332 by LPRPCLCHMRALLPVWLGPNSSFPWVLQVPDSQVCPSH
  KMT2D M3894Wfs*85: with Replacement of residues 3894 to 3977 by WALYSSFSSSSSCNSNSNFSSSSSSSYNSNSNFSSNSFNSSNSSSSFNNSSSNSFNSSNSSYNSNSNNNSSSFNSSSNSSRWAF
  KMT2D M4148Sfs*15: with Replacement of residues 4148 to 4161 by SGPPTAHARAAHAK
  KMT2D N4403Wfs*6: with Replacement of residues 4403 to 4407 by WTGGA
  KMT2D P1181Hfs*31: with Replacement of residues 1181 to 1210 by HVKNRKSHVHRWPPHHPLSSNPTSLTRSLI
  KMT2D P1196Tfs*11: with Replacement of residues 1196 to 1205 by TTHSHQIRHR
  KMT2D P1197Tfs*10: with Replacement of residues 1197 to 1205 by THSHQIRHR
  KMT2D P1232Rfs*98: with Replacement of residues 1232 to 1328 by RRGVAPCPWSWGSLRMLVQPEMRAPYGSVLTHCQRLMTHYCAMLGQLSAEAKLRGRRGGGAAPQPVPASNRVAAAVSQEDAGLVEEPMEDVVEDGPG
  KMT2D P1460Hfs*46: with Replacement of residues 1460 to 1504 by HCSPSPRAAGSASGVCPVCSVGLLPLASTVNGRIVTHTVGPVPAW
  KMT2D P1485Lfs*21: with Replacement of residues 1485 to 1504 by LASTVNGRIVTHTVGPVPAW
  KMT2D P1580Qfs*13: with Replacement of residues 1580 to 1591 by QSPSTFASKVCG
  KMT2D P1607Tfs*24: with Replacement of residues 1607 to 1629 by TTAQAAPTARTAWPPRRGRIGGF
  KMT2D P1736Lfs*13: with Replacement of residues 1736 to 1747 by LTCLQRAPWSRA
  KMT2D P1844Rfs*3: with Replacement of residues 1844 to 1845 by RT
  KMT2D P1866Qfs*10: with Replacement of residues 1866 to 1874 by QVKGCLALT
  KMT2D P1951Rfs*96: with Replacement of residues 1951 to 2045 by RSWILGSAGASLARNPVSPTAPGRAQVAPRPPPPQPPPRRVRATDSPITSGVFSAGRRMRSWASCPPSHLCSMPTLIFLISSKTTQTGQAVANKS
  KMT2D P2029Lfs*18: with Replacement of residues 2029 to 2045 by LISSKTTQTGQAVANKS
  KMT2D P235Afs*6: with Replacement of residues 235 to 239 by ARGVV
  KMT2D P235Qfs*26: with Replacement of residues 235 to 259 by QGSCVTCSSVPAVGITITGPAWTLL
  KMT2D P2400Lfs*26: with Replacement of residues 2400 to 2424 by LAHCPPTLSPECLPVLSPSPAPSLH
  KMT2D P2470Sfs*7: with Replacement of residues 2470 to 2475 by SPTPAP
  KMT2D P2502Qfs*41: with Replacement of residues 2502 to 2541 by QQVSSMPRSQVGSPPILSGPLGRVHLWAPPLPCVSLSLRQ
  KMT2D P2575Lfs*8: with Replacement of residues 2575 to 2581 by LKAQTTQ
  KMT2D P2662Qfs*29: with Replacement of residues 2662 to 2689 by QVPRTQACPALAKQSWRSNGSASDYESC
  KMT2D P2724Qfs*5: with Replacement of residues 2724 to 2727 by QPCL
  KMT2D P2738Dfs*32: with Replacement of residues 2738 to 2768 by DPLCWDTGQEQPCGVAPKQAEWPHPGARVLP
  KMT2D P3246Tfs*5: with Replacement of residues 3246 to 3249 by TPAH
  KMT2D P3466Tfs*2: with Replacement of residues 3466 to 3466 by T
  KMT2D P4098Qfs*22: with Replacement of residues 4098 to 4118 by QDNSSSKLACSTQQVEEAMGS
  KMT2D P411Tfs*7: with Replacement of residues 411 to 416 by TRAPAM
  KMT2D P4246Lfs*32: with Replacement of residues 4246 to 4276 by LGPRPLPSRASWAANLNLGASLDHRQAPSRS
  KMT2D P4293Qfs*86: with Replacement of residues 4293 to 4377 by QDQSLALSIPHLHHPALKSQRDLHNYLPPAPSFPLRPSSLPPIQGPPNLRGQPWSRLLGGSHLLLPSLQIPCLARVWDLGIPQTT
  KMT2D P444Rfs*485: with Replacement of residues 444 to 927 by RSHPCPHHLRNHPRPHHLRHHACHHHLRNCPHPHFLRHCTCPGRWRNRPSLRRLRSLLCLPHLNHHLFLHWRSRPCLHRKSHPHLLHLRRLYPHHLKHRPCPHHLKNLLCPRHLRNCPLPRHLKHLACLHHLRSHPCPLHLKSHPCLHHRRHLVCSHHLKSLLCPLHLRSLPFPHHLRHHACPHHLRTRLCPHHLKNHLCPPHLRYRAYPPCLWCHACLHRLRNLPCPHRLRSLPRPLHLRLHASPHHLRTPPHPHHLRTHLLPHHRRTRSCPCRWRSHPCCHYLRSRNSAPGPRGRTCHPGLRSRTCPPGLRSHTYLRRLRSHTCPPSLRSHAYALCLRSHTCPPRLRDHICPLSLRNCTCPPRLRSRTCLLCLRSHACPPNLRNHTCPPSLRSHACPPGLRNRICPLSLRSHPCPLGLKSPLRSQANALHLRSCPCSLPLGNHPYLPCLESQPCLSLGNHLCPLCPRSCRCPHLGSHPCRLS
  KMT2D P4454Lfs*65: with Replacement of residues 4454 to 4517 by LAQKLGICSCRSYSGQRMCNSALGGGPRGCELRSTGTLTASWLGWSRNYRVPPATRRMQQQGSL
  KMT2D P4630Hfs*10: with Replacement of residues 4630 to 4638 by HPHRCSRRW
  KMT2D P4739Rfs*42: with Replacement of residues 4739 to 4779 by RHPPHSSGQHPSLPRYQTLWGPWPGGPWKAACHNLGKGQRK
  KMT2D P4750Qfs*47: with Replacement of residues 4750 to 4795 by QSSQIPNLMGPLAWRSLESCLSQLGKRAKEVRCQSCSQSLLLQPRT
  KMT2D P4909Hfs*86: with Replacement of residues 4909 to 4993 by HLLKNPPRPLPPWHLLLPVPLLSPWLNFPPNPWLSHPSPHLCHWPHPLNQPDPSPVPGPLKKVKIPVLLASRNGKECAGSGFGCC
  KMT2D P4918Lfs*77: with Replacement of residues 4918 to 4993 by LPPWHLLLPVPLLSPWLNFPPNPWLSHPSPHLCHWPHPLNQPDPSPVPGPLKKVKIPVLLASRNGKECAGSGFGCC
  KMT2D P4945Nfs*13: with Replacement of residues 4945 to 4956 by NRPLTSATGLIP
  KMT2D P4976Sfs*31: with Replacement of residues 4976 to 5005 by SSSPQEMERSALEAASAAADHPEGQWAAGG
  KMT2D P544Hfs*383: with Replacement of residues 544 to 925 by HHLKNLLCPRHLRNCPLPRHLKHLACLHHLRSHPCPLHLKSHPCLHHRRHLVCSHHLKSLLCPLHLRSLPFPHHLRHHACPHHLRTRLCPHHLKNHLCPPHLRYRAYPPCLWCHACLHRLRNLPCPHRLRSLPRPLHLRLHASPHHLRTPPHPHHLRTHLLPHHRRTRSCPCRWRSHPCCHYLRSRNSAPGPRGRTCHPGLRSRTCPPGLRSHTYLRRLRSHTCPPSLRSHAYALCLRSHTCPPRLRDHICPLSLRNCTCPPRLRSRTCLLCLRSHACPPNLRNHTCPPSLRSHACPPGLRNRICPLSLRSHPCPLGLKSPLRSQANALHLRSCPCSLPLGNHPYLPCLESQPCLSLGNHLCPLCPRSCRCPHLGSHPCRLS
  KMT2D P548Hfs*382: with Replacement of residues 548 to 928 by HLKNLLCPRHLRNCPLPRHLKHLACLHHLRSHPCPLHLKSHPCLHHRRHLVCSHHLKSLLCPLHLRSLPFPHHLRHHACPHHLRTRLCPHHLKNHLCPPHLRYRAYPPCLWCHACLHRLRNLPCPHRLRSLPRPLHLRLHASPHHLRTPPHPHHLRTHLLPHHRRTRSCPCRWRSHPCCHYLRSRNSAPGPRGRTCHPGLRSRTCPPGLRSHTYLRRLRSHTCPPSLRSHAYALCLRSHTCPPRLRDHICPLSLRNCTCPPRLRSRTCLLCLRSHACPPNLRNHTCPPSLRSHACPPGLRNRICPLSLRSHPCPLGLKSPLRSQANALHLRSCPCSLPLGNHPYLPCLESQPCLSLGNHLCPLCPRSCRCPHLGSHPCRLS
  KMT2D P583Lfs*347: with Replacement of residues 583 to 928 by LHLKSHPCLHHRRHLVCSHHLKSLLCPLHLRSLPFPHHLRHHACPHHLRTRLCPHHLKNHLCPPHLRYRAYPPCLWCHACLHRLRNLPCPHRLRSLPRPLHLRLHASPHHLRTPPHPHRAYPPCLWCHACLHRLRNLPCPHRLRSLPRPLHLRLHASPHHLRTPPHPHTCPPGLRSHTYLRRLRSHTCPPSLRSHAYALCLRSHTCPPRLRDHICPLSLRNCTCPPRLRSRTCLLCLRSHACPPNLRNHTCPPSLRSHACPPGLRNRICPLSLRSHPCPLGLKSPLRSQANALHLRSCPCSLPLGNHPYLPCLESQPCLSLGNHLCPLCPRSCRCPHLGSHPCRLS
  KMT2D P647Hfs*283: with Replacement of residues 647 to 928 by HLRYRAYPPCLWCHACLHRLRNLPCPHRLRSLPRPLHLRLHASPHHLRTPPHPHHLRTHLLPHHRRTRSCPCRWRSHPCCHYLRSRNSAPGPRGRTCHPGLRSRTCPPGLRSHTYLRRLRSHTCPPSLRSHAYALCLRSHTCPPRLRDHICPLSLRNCTCPPRLRSRTCLLCLRSHACPPNLRNHTCPPSLRSHACPPGLRNRICPLSLRSHPCPLGLKSPLRSQANALHLRSCPCSLPLGNHPYLPCLESQPCLSLGNHLCPLCPRSCRCPHLGSHPCRLS
  KMT2D P670Sfs*7: with Replacement of residues 670 to 675 by SLVPTA
  KMT2D P763Rfs*167: with Replacement of residues 763 to 928 by RRLRSHTCPPSLRSHAYALCLRSHTCPPRLRDHICPLSLRNCTCPPRLRSRTCLLCLRSHACPPNLRNHTCPPSLRSHACPPGLRNRICPLSLRSHPCPLGLKSPLRSQANALHLRSCPCSLPLGNHPYLPCLESQPCLSLGNHLCPLCPRSCRCPHLGSHPCRLS
  KMT2D P886Lfs*44: with Replacement of residues 886 to 928 by LGNHPYLPCLESQPCLSLGNHLCPLCPRSCRCPHLGSHPCRLS
  KMT2D P986Tfs*4: with Replacement of residues 986 to 988 by TRS
  KMT2D P99Lfs*31: with Replacement of residues 99 to 128 by LGGAQGPMRQCCPVRTYHRLVSLRALHLPT
  KMT2D Q1302Tfs*23: with Replacement of residues 1302 to 1323 by TGSQQQFPRKTPASWRSPWRTW
  KMT2D Q2109Afs*46: with Replacement of residues 2109 to 2153 by AARGTGQPAPRCCPHHFHWQPHYPRRLVYLCGRVPEAAGGLGAWP
  KMT2D Q2170Kfs*94: with Replacement of residues 2170 to 2262 by KCLRRTPLDWPLPIPWSPASPRHRPPIPPILVLRGPLRSPRCWAPHLVLGLASQGNSTLPHLAPPDTSPPHLTHSSNPAAPRWITWLCLRALG
  KMT2D Q2237Tfs*28: with Replacement of residues 2237 to 2263 by TSPPHLTHSSNPAAPRWITWLCLRALG
  KMT2D Q2540Sfs*115: with Replacement of residues 2540 to 2653 by SGSRGAFPKAPCPSAWSPATPWDQQPFWARPHLGQASKHKLHSSHRELPPIGQPPGAQQRVHRGELWAVPTTPSVGSATTCTRRIPPLPVPWSLTAIRHHLSCRKARRPRDWNG
  KMT2D Q2811Tfs*34: with Replacement of residues 2811 to 2843 by TAATATTVAATTGNSSNLHAICHVSSLSINSWT
  KMT2D Q2815Pfs*30: with Replacement of residues 2815 to 2843 by PTTVAATTGNSSNLHAICHVSSLSINSWT
  KMT2D Q2816Tfs*29: with Replacement of residues 2816 to 2843 by TTVAATTGNSSNLHAICHVSSLSINSWT
  KMT2D Q2876Sfs*34: with Replacement of residues 2876 to 2908 by SSLSCGTMYRKDWDLGALRFLVRAHLRDPVFTL
  KMT2D Q3265Sfs*67: with Replacement of residues 3265 to 3330 by SSSFQHSCSLPSSSSNSSSSIPYCLHQALPRPCLCHMRALLPVWLGPNSSFPWVLQVPDSQVCPSH
  KMT2D Q3276Afs*25: with Replacement of residues 3276 to 3299 by AAATAAAAFPTVCTRPCPGHVFAT
  KMT2D Q3370Rfs*22: with Replacement of residues 3370 to 3390 by RRAHSQCYHRSPWAPCHLPCA
  KMT2D Q3499Rfs*5: with Replacement of residues 3499 to 3502 by RSDQ
  KMT2D Q3546Hfs*112: with Replacement of residues 3546 to 3656 by HALPKKLAVSSQKLMLRSSSWLQSSRARSRNNWIRSGNSRRSTLISWQNIGTSSSNNSSSSSNNSNSTQLCWLSALPRVPGCSPSSLVSCSLAMGCSHHRGLRVGKPEVFA
  KMT2D Q3570Sfs*89: with Replacement of residues 3570 to 3657 by SSRARSRNNWIRSGNSRRSTLISWQNIGTSSSNNSSSSSNNSNSTQLCWLSALPRVPGCSPSSLVSCSLAMGCSHHRGLRVGKPEVFA
  KMT2D Q3726Nfs*23: with Replacement of residues 3726 to 3747 by NVCSWPRNCSSSSSSNSSSSTF
  KMT2D Q3796Rfs*34: with Replacement of residues 3796 to 3828 by RGPRACWALPRWLCCSSSTLELWAPRALTDRCL
  KMT2D Q3826Cfs*3: with Replacement of residues 3826 to 3827 by CL
  KMT2D Q3839Pfs*173: with Replacement of residues 3839 to 4010 by PAGTAGSGPYGTQAGHSPAAAAATTAPTARVHGRAVPSSAESDVTQWAAQTERSAHGLFTAASAAAAAATATATSAAAAAAATTATATSAATASTAATAAAASTTAAATASTAATAATTATATTTAAVSTAAATAADGPFKPESNFTVSSATTAAASGTWPWHASKASSTLF
  KMT2D Q3865Pfs*144: with Replacement of residues 3865 to 4007 by PVHGRAVPSSAESDVTQWAAQTERSAHGLFTAASAAAAAATATATSAAAAAAATTATATSAATASTAATAAAASTTAAATASTAATAATTATATTTAAVSTAAATAADGPFKPESNFTVSSATTAAASGTWPWHASKASSTLF
  KMT2D Q3867Afs*145: with Replacement of residues 3867 to 4010 by ARVHGRAVPSSAESDVTQWAAQTERSAHGLFTAASAAAAAATATATSAAAAAAATTATATSAATASTAATAAAASTTAAATASTAATAATTATATTTAAVSTAAATAADGPFKPESNFTVSSATTAAASGTWPWHASKASSTLF
  KMT2D Q3913Hfs*66: with Replacement of residues 3913 to 3977 by HSSSSSSYNSNSNFSSNSFNSSNSSSSFNNSSSNSFNSSNSSYNSNSNNNSSSFNSSSNSSRWAF
  KMT2D Q3923Hfs*56: with Replacement of residues 3923 to 3977 by HSNFSSNSFNSSNSSSSFNNSSSNSFNSSNSSYNSNSNNNSSSFNSSSNSSRWAF
  KMT2D Q3924Pfs*88: with Replacement of residues 3924 to 4010 by PATSAATASTAATAAAASTTAAATASTAATAATTATATTTAAVSTAAATAADGPFKPESNFTVSSATTAAASGTWPWHASKASSTLF
  KMT2D Q3943Hfs*36: with Replacement of residues 3943 to 3977 by HSSNSFNSSNSSYNSNSNNNSSSFNSSSNSSRWAF
  KMT2D Q4156Nfs*5: with Replacement of residues 4156 to 4159 by NSPC
  KMT2D Q4183Afs*151: with Replacement of residues 4183 to 4332 by AGSAWGWNHAYGGSASSTAPRSPGQKPTAAALKSSAAAAATGTPHAAAAAAESGSTPDPTLPGAWDPDLSPPGPPGLPTSTWGLPWTTDRPPPGARGRASTSGPTPAPCPTRSLIYRTSPWPCPSHTSTIQPSRAKETFTITFPQLPASH
  KMT2D Q4202Rfs*15: with Replacement of residues 4202 to 4215 by RSKESWPKTHSCGT
  KMT2D Q4235Gfs*98: with Replacement of residues 4235 to 4331 by GSTPDPTLPGAWDPDLSPPGPPGLPTSTWGLPWTTDRPPPGARGRASTSGPTPAPCPTRSLIYRTSPWPCPSHTSTIQPSRAKETFTITFPQLPASH
  KMT2D Q4335Pfs*48: with Replacement of residues 4335 to 4381 by PLPPIQGPPNLRGQPWSRLLGGSHLLLPSLQIPCLARVWDLGIPQTT
  KMT2D Q4364Rfs*20: with Replacement of residues 4364 to 4382 by RLQIPCLARVWDLGIPQTT
  KMT2D Q4429Sfs*3: with Replacement of residues 4429 to 4430 by SQ
  KMT2D Q773Pfs*3: with Replacement of residues 773 to 774 by PA
  KMT2D Q809Pfs*3: with Replacement of residues 809 to 810 by PD
  KMT2D Q836Pfs*3: with Replacement of residues 836 to 837 by PV
  KMT2D R1322Lfs*8: with Replacement of residues 1322 to 1328 by LVEDGPG
  KMT2D R1687Tfs*4: with Replacement of residues 1687 to 1689 by TQA
  KMT2D R1709Hfs*25: with Replacement of residues 1709 to 1732 by HEKGACCTGGGVEWGWAARRGDTC
  KMT2D R2050Ifs*5: with Replacement of residues 2050 to 2053 by ISSS
  KMT2D R2282Gfs*4: with Replacement of residues 2282 to 2284 by GRP
  KMT2D R2428Gfs*57: with Replacement of residues 2428 to 2483 by GLCLLKLFAHHPLPLASSPLTLILAHPHALSPVTHLPHCISHPDPSPLKLPLRLGL
  KMT2D R2460Vfs*25: with Replacement of residues 2460 to 2483 by VTHLPHCISHPDPSPLKLPLRLGL
  KMT2D R2771Dfs*16: with Replacement of residues 2771 to 2785 by DSPGHLHQPRLPLWM
  KMT2D R3110Sfs*4: with Replacement of residues 3110 to 3112 by SLR
  KMT2D R4288Lfs*94: with Replacement of residues 4288 to 4380 by LPHQEPYLQDQSLALSIPHLHHPALKSQRDLHNYLPPAPSFPLRPSSLPPIQGPPNLRGQPWSRLLGGSHLLLPSLQIPCLARVWDLGIPQTT
  KMT2D R4319Tfs*14: with Replacement of residues 4319 to 4331 by TFTITFPQLPASH
  KMT2D R4433Kfs*54: with Replacement of residues 4433 to 4485 by KGGQWGANRGTRNQQPPPAGRPSLRSWASALAEATPGKECATQHWAGVRGAAS
  KMT2D R4515Kfs*60: with Replacement of residues 4515 to 4573 by KEAFDTEAQAGTEGKRQVGELPKEAAEGGRGQGQRGLAETAETGAVPAAPNGACYHRQF
  KMT2D R4666Gfs*23: with Replacement of residues 4666 to 4687 by GYFRGEESRPAGCLAYTPSQSD
  KMT2D R466Tfs*7: with Replacement of residues 466 to 471 by TPVTTT
  KMT2D R4975Vfs*20: with Replacement of residues 4975 to 4993 by VLLASRNGKECAGSGFGCC
  KMT2D R4991Lfs*16: with Replacement of residues 4991 to 5005 by LAAADHPEGQWAAGG
  KMT2D R755Pfs*3: with Replacement of residues 755 to 756 by PA
  KMT2D R845Gfs*85: with Replacement of residues 845 to 928 by GLRNRICPLSLRSHPCPLGLKSPLRSQANALHLRSCPCSLPLGNHPYLPCLESQPCLSLGNHLCPLCPRSCRCPHLGSHPCRLS
  KMT2D S1007Pfs*60: with Replacement of residues 1007 to 1065 by PSGAGFSHPDGAPSSSVFATPSAFPGSPKLPSFPVLSSCPTTVRSLPVESHREGSGGLR
  KMT2D S102Afs*28: with Replacement of residues 102 to 128 by AQGPMRQCCPVRTYHRLVSLRALHLPT
  KMT2D S102Efs*6: with Replacement of residues 102 to 106 by EPRAQ
  KMT2D S1037Pfs*30: with Replacement of residues 1037 to 1065 by PSFPVLSSCPTTVRSLPVESHREGSGGLR
  KMT2D S1107Afs*12: with Replacement of residues 1107 to 1117 by ALPQPWMTSLA
  KMT2D S1217Kfs*33: with Replacement of residues 1217 to 1248 by KCQFSWLRAPPGLSRPGGGWLPVHGVGGLYGC
  KMT2D S1722Rfs*9: with Replacement of residues 1722 to 1729 by RGMGSPTR
  KMT2D S2269Pfs*15: with Replacement of residues 2269 to 2282 by PCSRPHLLGSPGRP
  KMT2D S2409Lfs*25: with Replacement of residues 2409 to 2432 by LPSACQSSVPVQLPVSTDTPASVC
  KMT2D S2431Lfs*53: with Replacement of residues 2431 to 2482 by LKLFAHHPLPLASSPLTLILAHPHALSPVTHLPHCISHPDPSPLKLPLRLGL
  KMT2D S2765Pfs*22: with Replacement of residues 2765 to 2785 by PSLAMTDSPGHLHQPRLPLWM
  KMT2D S2969Vfs*4: with Replacement of residues 2969 to 2971 by VEH
  KMT2D S3075Ffs*3: with Replacement of residues 3075 to 3076 by FG
  KMT2D S3199Afs*3: with Replacement of residues 3199 to 3200 by AH
  KMT2D S3202Efs*13: with Replacement of residues 3202 to 3213 by EWPRRILPAGKV
  KMT2D S3239Yfs*3: with Replacement of residues 3239 to 3240 by YW
  KMT2D S370Tfs*43: with Replacement of residues 370 to 411 by TPLLSSIPRCVADFHPQSLAIPPLTSPMLCTLHAKGSQRVGT
  KMT2D S4124Hfs*14: with Replacement of residues 4124 to 4136 by HLCPTCWLSPLFP
  KMT2D S4393Kfs*17: with Replacement of residues 4393 to 4408 by KPGTWASGPGEWTGGA
  KMT2D S4393Pfs*16: with Replacement of residues 4393 to 4407 by PGTWASGPGEWTGGA
  KMT2D S4507Afs*12: with Replacement of residues 4507 to 4517 by ATRRMQQQGSL
  KMT2D S4633Ifs*14: with Replacement of residues 4633 to 4645 by IGAAEDGEWRHPI
  KMT2D S4907Lfs*84: with Replacement of residues 4907 to 4989 by LKNPPRPLPPWHLLLPVPLLSPWLNFPPNPWLSHPSPHLCHWPHPLNQPDPSPVPGPLKKVKIPVLLASRNGKECAGSGFGCC
  KMT2D S588Tfs*16: with Replacement of residues 588 to 602 by THVSTTGGISSVPTI
  KMT2D S609Pfs*321: with Replacement of residues 609 to 928 by PLHLRSLPFPHHLRHHACPHHLRTRLCPHHLKNHLCPPHLRYRAYPPCLWCHACLHRLRNLPCPHRLRSLPRPLHLRLHASPHHLRTPPHPHHLRTHLLPHHRRTRSCPCRWRSHPCCHYLRSRNSAPGPRGRTCHPGLRSRTCPPGLRSHTYLRRLRSHTCPPSLRSHAYALCLRSHTCPPRLRDHICPLSLRNCTCPPRLRSRTCLLCLRSHACPPNLRNHTCPPSLRSHACPPGLRNRICPLSLRSHPCPLGLKSPLRSQANALHLRSCPCSLPLGNHPYLPCLESQPCLSLGNHLCPLCPRSCRCPHLGSHPCRLS
  KMT2D T1198Lfs*14: with Replacement of residues 1198 to 1210 by LSSNPTSLTRSLI
  KMT2D T199Vfs*6: with Replacement of residues 199 to 203 by VPSYP
  KMT2D T2191Hfs*11: with Replacement of residues 2191 to 2200 by HGTAHLSPLS
  KMT2D T2323Dfs*3: with Replacement of residues 2323 to 2324 by DT
  KMT2D T2524Rfs*19: with Replacement of residues 2524 to 2541 by RVHLWAPPLPCVSLSLRQ
  KMT2D T2827Ifs*14: with Replacement of residues 2827 to 2839 by ICHVSSLSINSWT
  KMT2D T2827Sfs*19: with Replacement of residues 2827 to 2844 by SNLHAICHVSSLSINSWT
  KMT2D T2949Nfs*24: with Replacement of residues 2949 to 2971 by NTPHQGSYPANWFGAGQPAPVEH
  KMT2D T382Lfs*20: with Replacement of residues 382 to 400 by LTSPMLCTLHAKGSQRVGT
  KMT2D T4271Afs*6: with Replacement of residues 4271 to 4275 by APSRS
  KMT2D T4339Pfs*45: with Replacement of residues 4339 to 4382 by PIQGPPNLRGQPWSRLLGGSHLLLPSLQIPCLARVWDLGIPQTT
  KMT2D T4343Rfs*42: with Replacement of residues 4343 to 4383 by RPPNLRGQPWSRLLGGSHLLLPSLQIPCLARVWDLGIPQTT
  KMT2D T4629Hfs*18: with Replacement of residues 4629 to 4645 by HPTPIGAAEDGEWRHPI
  KMT2D T4629Pfs*11: with Replacement of residues 4629 to 4638 by PHPHRCSRRW
  KMT2D T4787Sfs*29: with Replacement of residues 4787 to 4814 by SLCCCSQEPEWRDGGSGGAAEHEDPQLL
  KMT2D T4890Sfs*104: with Replacement of residues 4890 to 4992 by STAIPTMSPIWMCDSSRPHLLKNPPRPLPPWHLLLPVPLLSPWLNFPPNPWLSHPSPHLCHWPHPLNQPDPSPVPGPLKKVKIPVLLASRNGKECAGSGFGCC
  KMT2D T5018Hfs*6: with Replacement of residues 5018 to 5022 by HSLAT
  KMT2D T698Hfs*6: with Replacement of residues 698 to 702 by HIPTT
  KMT2D V1064Sfs*55: with Replacement of residues 1064 to 1117 by SQMRLSCTRWRLRKFQNLNAQPWNPVPPVLSLPQWGTFPAPPPALPQPWMTSLA
  KMT2D V1078Sfs*5: with Replacement of residues 1078 to 1081 by SFRT
  KMT2D V1381Gfs*50: with Replacement of residues 1381 to 1429 by GMWQLWPGGRGPPPCLFAVLSVLSPLLCQQQDHQGDAAQGLALCGVYCV
  KMT2D V1564Wfs*12: with Replacement of residues 1564 to 1574 by WRLLHLQSWCP
  KMT2D V1851Rfs*9: with Replacement of residues 1851 to 1858 by REGIPSAQ
  KMT2D V2551Sfs*32: with Replacement of residues 2551 to 2581 by SLSLVSRHPMGSTAILGPAPPWASLKAQTTQ
  KMT2D V3073Efs*46: with Replacement of residues 3073 to 3117 by ENRLMRRLNGRPCCGGWSQDPWALRSALPLLLMPLNPAWHLCSLR
  KMT2D V3089Gfs*9: with Replacement of residues 3089 to 3096 by GGARTLGP
  KMT2D V3787Gfs*225: with Replacement of residues 3787 to 4010 by GPAAVPSTTPGAPGHAGPCPGGCVAAAAPWSFGPPGPSQTGAYDPVPGAQFPPAGTAGSGPYGTQAGHSPAAAAATTAPTARVHGRAVPSSAESDVTQWAAQTERSAHGLFTAASAAAAAATATATSAAAAAAATTATATSAATASTAATAAAASTTAAATASTAATAATTATATTTAAVSTAAATAADGPFKPESNFTVSSATTAAASGTWPWHASKASSTLF
  KMT2D V3809Cfs*21: with Replacement of residues 3809 to 3828 by CCSSSTLELWAPRALTDRCL
  KMT2D V4139Cfs*29: with Replacement of residues 4139 to 4166 by CFLRGSAWVHDPEPSGPPTAHARAAHAK
  KMT2D V4139Ffs*28: with Replacement of residues 4139 to 4165 by FLRGSAWVHDPEPSGPPTAHARAAHAK
  KMT2D V4691Gfs*6: with Replacement of residues 4691 to 4695 by GQDGE
  KMT2D W1591Afs*11: with Replacement of residues 1591 to 1600 by ADRNWHGLAA
  KMT2D W4982Gfs*13: with Replacement of residues 4982 to 4993 by GKECAGSGFGCC
  KMT2D Y2060Tfs*34: with Replacement of residues 2060 to 2092 by TCKRPKITGQLTASTRCRSRLRARSTSRPRWAT
  KMT2D Y2199Ffs*65: with Replacement of residues 2199 to 2262 by FLVLRGPLRSPRCWAPHLVLGLASQGNSTLPHLAPPDTSPPHLTHSSNPAAPRWITWLCLRALG
  KMT2D Y2199Ifs*65: with Replacement of residues 2199 to 2262 by ILVLRGPLRSPRCWAPHLVLGLASQGNSTLPHLAPPDTSPPHLTHSSNPAAPRWITWLCLRALG
  KMT2D Y2199Lfs*3: with Replacement of residues 2199 to 2200 by LS
  KMT2D Y251Lfs*22: with Replacement of residues 251 to 271 by LSRGLPGHCSDCPQTCWLAVP
  KMT2D Y4758Lfs*24: with Replacement of residues 4758 to 4780 by LWGPWPGGPWKAACHNLGKGQRK
  WRAD complex = complex of ASH2L, RBBP5, DPY30, WDR5
PMID: 30311387, 24633898, 30107592

Participating genes (5): ASH2L, DPY30, KMT2D, RBBP5, WDR5